(S)-methylmalonaldehydic acid (Homo sapiens): relations recorded in INOH
The pairs below are inferred automatically from reactions and complexes. Any citations are for those, not for the pair itself. Where INOH names a whole class, such as kinases, every member is listed, tested or not.

(S)-methylmalonaldehydic acid is produced from carbon dioxide.